SynGO synapse annotation of Tspoap1
GO-CAM causal activity model. Organism: Mus musculus.
Rationale: This publication provides some evidence that RIMBP1 (a gene product of BZRAP1) is involved in tethering calcium channels to release sites. RIMBP1/2 double knockout reduces synaptic transmission in cultured neurons (figure 2) and the calyx of held (figure 3). The remaining synaptic transmission displayed slowed kinetics (figure 4) and was sensitive to the slow calcium chelator EGTA (figure 7). This suggests an increased distance between calcium channels and the calcium sensor for vesicle fusion. This role of RIMBP1 in this process is inferred from sequence homology with RIMBP2 and the prominent brain expression of both genes. The RIMBP1 single knockout has not been studied. It should also be noted that Grauel et.al. (2016) did not detect a difference between the RIMBP2 KO and RIMBP1/2 double knockout. The exact contribution of of RIMBP1 is thus unknown.. Experimental description: RIM-BP1 and RIM-BP-2 cKO mice were generated by standard homologous recombination (Geppert et al., 1994)
Gene products: Tspoap1

Annotated activities:
1. voltage-gated calcium channel activity involved in regulation of presynaptic cytosolic calcium levels, enabled by Tspoap1 [cell-based assay, knockout, patch-clamp recording: PMID 26402606]
   occurs in: glutamatergic synapse (part of brainstem) [PMID 26402606]

2. voltage-gated calcium channel activity involved in regulation of presynaptic cytosolic calcium levels, enabled by Tspoap1 [cell-based assay, knockout, patch-clamp recording: PMID 26402606]
   occurs in: calyx of Held [PMID 26402606]

3. voltage-gated calcium channel activity involved in regulation of presynaptic cytosolic calcium levels, enabled by Tspoap1 [cell-based assay, knockout, patch-clamp recording: PMID 26402606]
   occurs in: glutamatergic synapse (part of hippocampal formation) [PMID 26402606]